icatibant
Type: peptide, approved drug

Targets:
- B1 receptor [Bdkrb1] (antagonist; pKi 6.1-6.4; rat; PMID 10422787)
- B1 receptor [BDKRB1] (antagonist; pKi 6.4-7.0; human; PMID 10422787, 9313952)
- B2 receptor [Bdkrb2] (antagonist; pKi 10.0-10.3; rat; PMID 10694205)
- B2 receptor [Bdkrb2] (antagonist; pKi 9.6; mouse; PMID 8302267)
- B2 receptor [BDKRB2] (antagonist; pA2 8.4; human; PMID 8735629)
- B2 receptor [BDKRB2] (antagonist, selective; pKi 10.2; human; PMID 10514288)
- B2 receptor [BDKRB2] (antagonist; pIC50 8.0-9.4; human; PMID 8302267, 9203620)